Automatic matches of the figure's words to Homo sapiens gene names (unchecked): CSF1, P2RY6, PLCB3, PLCG2, CAMKK2, PRKAA1, ULK1
Automatic matches of the figure's words to Mus musculus gene names (unchecked): Csf1, P2ry6, Plcb3, Plcg2, Camkk2, Prkaa1, Ulk1

Caption: Schematic view of the signaling pathways involved in healthy and CMML monocytes during CSF1-induced differentiation. Upon CSF1 binding, the CSF1R triggers the activation of the P2RY6-PLCB3-CAMKK2-PRKAA1-ULK1 pathway leading to induction of autophagy and human monocyte differentiation. In a CMML-dependent context, immature dysplastic granulocytes synthesize and secrete large amounts of α-defensins DEFA1 and DEFA3, which antagonize P2RY6 and inhibit CSF1-induced differentiation of monocytes.
Paper: The PRKAA1/AMPKα1 pathway triggers autophagy during CSF1-induced human monocyte differentiation and is a potential target in CMML. Sandrine Obba, et al. Autophagy. 2015 Jul;11(7):1114-1129. PMC4590592, F8
Pathway figure: Schematic view of the signaling pathways involved in healthy and CMML monocytes during CSF1-induced differentiation
